Ortholog: receptor-type tyrosine-protein phosphatase beta
KEGG ortholog K05694
Symbol: PTPRB, PTPB
EC: 3.1.3.48

## Pathways
- Adherens junction (map04520)

## Functional classification
- KEGG Orthology (KO) > Brite Hierarchies > Protein families: metabolism > Protein phosphatases and associated proteins
- Enzymes > 3. Hydrolases > 3.1  Acting on ester bonds > 3.1.3  Phosphoric-monoester hydrolases > 3.1.3.48  protein-tyrosine-phosphatase
- Protein phosphatases and associated proteins > Protein tyrosine phosphatases (PTPs) > Class I PTPs (Classical) > Receptor PTPs

## Genes in model organisms
- Homo sapiens (human): PTPRB
- Mus musculus (house mouse): Ptprb
- Drosophila melanogaster (fruit fly): Ptp10D, Ptp4E
- Caenorhabditis elegans (nematode): dep-1
- Rattus norvegicus (rat): Ptprb
- Danio rerio (zebrafish): ptprb, ptprbl

## Cross-references
- GO: 0005001

## References
- Krueger NX et al. Structural diversity and evolution of human receptor-like protein tyrosine phosphatases. EMBO J 9:3241-52 (1990) PMID:2170109
- Yacyshyn OK et al. Tyrosine phosphatase beta regulates angiopoietin-Tie2 signaling in human endothelial cells. Angiogenesis 12:25-33 (2009) doi:10.1007/s10456-008-9126-0
